Factor-Va (cpd27049) in ModelSEED biochemistry

formula C4H5N2O3R4, charge 1; SMILES *[NH2+][C@@H](*)C(=O)N[C@@H](*)C(=O)O*

Synonyms: a factor Va; activated factor V; proaccelerin

MetaCyc Factor-Va

Formed in:
- Factor-V <=> Factor-Va (rxn18118, EC 3.4.21.95)
- H2O + Factor-V <=> Factor-Va (rxn40692, EC 3.4.21.95)
Consumed in:
- Factor-Va <=> Peptides (rxn18103, EC 3.4.21.69)
- H2O + Factor-Va <=> H+ + 2 Peptides-holder (rxn43252)